Organism: Homo sapiens
Assembly: Heterotetramer

Components:
GRIK1 (Glutamate receptor ionotropic, kainate 1, UniProt P39086), 2 copies
GRIK2 (Glutamate receptor ionotropic, kainate 2, UniProt Q13002), 2 copies
GRIK5 (Glutamate receptor ionotropic, kainate 5, UniProt Q16478), 2 copies

Evidence: biological system reconstruction evidence based on orthology evidence used in manual assertion (ECO:0005544)
References: PMID 34706237

Complex: GLUK1-GLUK2-GLUK5 glutamate ionotropic kainate-type receptor complex
Complex Portal accession: CPX-8525
Also called: GRIK1/2/5 receptor complex; GluK1/K2/K5 receptor complex; KAR receptor complex; Glutamate receptor complex

An ionotropic glutamate receptor which localizes either post-synaptically to drive synaptic depolarization or pre-synaptically to regulate neurotransmitter release. Belonging to the kainate-type glutamate receptors (KARs) sub-family, GluKs are ligand-gated cation channels activated by the neurotransmitter l-glutamate. GluKs play complex roles in neural development and CNS function.

Properties: Binding to L-glutamate results in a conformational change which leads to the opening of the cation channel. This causes the conversion of a chemical signal into an electrical impulse and an influx of calcium and sodium ions, leading to membrane depolarization. The receptor then desensitizes rapidly and enters a transient inactive state, characterized by the presence of the bound agonist. GluK1/K2/K5 tetramers are able to form in a combination of a 2:1:1, 1:2:1 or a 1:1:2 stoichiometry. GLUKs1-3 can assemble in any combination of homo- or heterotetrameic structures to form functions ion channels but GLUK4-GLUK5 are obligate heterotetramers which require GluKs 1-3 to reach the neuronal surface.

Gene Ontology: kainate selective glutamate receptor activity (GO:0015277); glutamate binding (GO:0016595); kainate selective glutamate receptor complex (GO:0032983); glutamate receptor signaling pathway (GO:0007215); glutamatergic synapse (GO:0098978)